Defense strategies and associated phytohormonal regulation in Brassica plants in response to chewing and sap-sucking insects
Defense strategies and associated phytohormonal regulation in Brassica plants in response to chewing and sap-sucking insects. Jamin Ali, et al. Front Plant Sci. 2024;15(NA). PMC11026728, F2

A schematic representation of SA-JA crosstalks in response to herbivory: (A) An overview of SA and JA induction in response to different feeding guilds depicting that chewing insects are more prone to induce JA-responsive plant defenses and sucking insects exhibits the tendency to trigger SA-responsive plant defenses. The overview of SA-JA cross-talk that is represented by red lines demonstrating the orientation of reciprocal suppression by respective transcription factors (TFs). The proposed models suggest two (cytosolic and nuclear) crosstalks steps between SA and JA via activated NPR1 (carrying a star). NPR1 activation occurs through the induction of a transition from an oligomeric state (NPR without star) to a monomeric state (with star), a prerequisite for its effective functioning. The activated NPR1 may participate directly in crosstalk, either within the cytoplasm or following translocation into the nucleus. The molecular consequences of possible crosstalk models as a function of reciprocal suppression effects of respective TFs. The side by side panels, (B–F) are consisted of three steps, first box showing the basal level of two TFs (boxes with two squares) which means plants are not under attack and the defense mechanisms are not induced, the second box showing the induced TF upon herbivory and the third box showing the suppressive effect of the antagonistic TFs. (B) indicates the suppression of MYC TFs by NPR1 that refers to SA-dependent plant responses are in control. (C) shows the suppression of ERF TFs by NPR1 that refers to SA-dependent plant responses are in control. (D) depicts the suppression of NPR1 by ERF1 and MYC, respectively, that refers to JA-dependent plant responses are in control. (E) shows the suppression of NPR1 by ERF1 and MYC, respectively, that refers to JA-dependent plant responses are in control. (F) depicts the crosstalk within JA signaling pathway which results in suppression of ERF1 by MYC. The arrows in (B–F) panels indicate the direction of working scheme of crosstalks between TFs. The circles in each box (under (B–F) panels) depicts the induction of respective TF while a single circle of suppressed TF is intentionally left in each crosstalk final to show the suppressive effect of the suppressor TF. The colors of squares and circles in (B–F) are based on the colors of TFs (NPR1, MYCs and ERF1 and respective genes) in panels (A) and (B) The background of panels (B–F) are based on SA and JA signaling pathways

Candidate Homo sapiens genes, from OCR of the figure and alias matching: NPR1, ZNF346, ZFP36L1, ETF1, TFAP2C, TBX1, TMEM37, MYC
